One subsystem of iSSON_1240, a genome-scale metabolic model of Shigella sonnei Ss046: 10 reactions and 9 genes.

1. Phosphoribosylpyrophosphate synthetase, EC 2.7.6.1
   ATP + Alpha-D-Ribose 5-phosphate <-> AMP + H+ + 5-Phospho-alpha-D-ribose 1-diphosphate  (cytosol)
   Genes: prsA [SSON_1971]
   MetaNetX MNXR103215

2. ATP phosphoribosyltransferase, EC 2.4.2.17
   ATP + 5-Phospho-alpha-D-ribose 1-diphosphate -> Diphosphate + 1-(5-Phosphoribosyl)-ATP  (cytosol)
   Genes: hisG [SSON_2090]
   Rhea 18476, 18475; KEGG R01071; MetaNetX MNXR96132

3. Phosphoribosyl-ATP pyrophosphatase, EC 3.6.1.31
   H2O + 1-(5-Phosphoribosyl)-ATP -> H+ + Diphosphate + 1-(5-Phosphoribosyl)-AMP  (cytosol)
   Genes: hisI [SSON_2097]
   Rhea 22829, 22828; KEGG R04035; MetaNetX MNXR103155

4. Phosphoribosyl-AMP cyclohydrolase, EC 3.5.4.19
   H2O + 1-(5-Phosphoribosyl)-AMP -> 1-(5-Phosphoribosyl)-5-[(5-phosphoribosylamino)methylideneamino]imidazole-4-carboxamide  (cytosol)
   Genes: hisI [SSON_2097]
   Rhea 20049, 20050; KEGG R04037; MetaNetX MNXR103154

5. 1-(5-phosphoribosyl)-5-[(5-phosphoribosylamino)methylideneamino)imidazole-4-carboxamide isomerase, EC 5.3.1.16
   1-(5-Phosphoribosyl)-5-[(5-phosphoribosylamino)methylideneamino]imidazole-4-carboxamide <-> 5-[(5-phospho-1-deoxyribulos-1-ylamino)methylideneamino]-1-(5-phosphoribosyl)imidazole-4-carboxamide  (cytosol)
   Genes: hisA [SSON_2095]
   Rhea 15471, 15472; KEGG R04640; MetaNetX MNXR103169

6. Imidazole-glycerol-3-phosphate synthase, EC 4.1.3.-, 2.4.2.-
   L-Glutamine + 5-[(5-phospho-1-deoxyribulos-1-ylamino)methylideneamino]-1-(5-phosphoribosyl)imidazole-4-carboxamide -> 5-Amino-1-(5-Phospho-D-ribosyl)imidazole-4-carboxamide + D-erythro-1-(Imidazol-4-yl)glycerol 3-phosphate + L-Glutamate + H+  (cytosol)
   Genes: hisH [SSON_2094] and hisF [SSON_2096]
   Rhea 24796, 24794; KEGG R04558; MetaNetX MNXR100811

7. Imidazoleglycerol-phosphate dehydratase, EC 4.2.1.19
   D-erythro-1-(Imidazol-4-yl)glycerol 3-phosphate -> H2O + 3-(Imidazol-4-yl)-2-oxopropyl phosphate  (cytosol)
   Genes: hisB [SSON_2093]
   Rhea 11041, 11043; KEGG R03457; MetaNetX MNXR100813

8. Histidinol-phosphate transaminase, EC 2.6.1.9
   L-Glutamate + 3-(Imidazol-4-yl)-2-oxopropyl phosphate -> 2-Oxoglutarate + L-Histidinol phosphate  (cytosol)
   Genes: hisC [SSON_2092]
   Rhea 23747, 23745; KEGG R03243; MetaNetX MNXR95852

9. Histidinol-phosphatase, EC 3.1.3.15
   H2O + L-Histidinol phosphate -> L-Histidinol + Phosphate  (cytosol)
   Genes: hisB [SSON_2093]
   Rhea 14466, 14467; KEGG R03013; MetaNetX MNXR100642

10. Histidinol dehydrogenase, EC 1.1.1.23
   H2O + L-Histidinol + 2 NAD+ -> 3 H+ + L-Histidine + 2 NADH  (cytosol)
   Genes: hisD [SSON_2091]
   Rhea 20641, 20642; KEGG R01158; MetaNetX MNXR100587

Genes: hisG, hisD, hisB, hisH, hisF, hisC, hisI, hisA, prsA

Subsystem: Histidine Metabolism